microRNA: mmu-miR-1904
Species: Mus musculus
Database: miRTarBase
Content: experimentally tested microRNA to target interactions; genes are those of the organism named

Weak evidence from HITS-CLIP, PMID 21258322 (1):
Lars2

Weak evidence from HITS-CLIP, PMID 23142080 (4):
B2m, Bcas2, Chml, Tgm5

Weak evidence from HITS-CLIP, PMID 23597149 (3):
Bcl2, Mbtps2, Prkce

Weak evidence from HITS-CLIP, PMID 25083871 (1):
Cdh20
